Regulation of RAC1 activity

Organism: Homo sapiens
Source: NCI-Nature Pathway Interaction Database rac1_reg_pathway

Steps (the source gives no order):

(1)
RAC1/GDP {inactive, form 1} + GTP => RAC1/GTP {active, form 1} [plasma membrane] + GDP
Catalysed by: DBL (MCF2) {active}
Inhibited by: RHOGDI (ARHGDIA)
Where:
  RAC1/GDP {inactive, form 1} = complex of Rac1, GDP
  RAC1/GTP {active, form 1} = complex of Rac1, GTP
PMID: 8276860, 8297393

(2)
RAC1/GDP {inactive, form 1} + GTP => RAC1/GTP {active, form 1} [plasma membrane] + GDP
Catalysed by: ARHGEF2 {active}
PMID: 11912491, 9857026

(3)
RAC1/GDP {inactive, form 1} + GTP => RAC1/GTP {active, form 1} [plasma membrane] + GDP
Catalysed by: RAP1GDS1 {active}
PMID: 8352776, 7980444

(4)
RAC1/GDP {inactive, form 1} + GTP => RAC1/GTP {active, form 1} [plasma membrane] + GDP
Catalysed by: ASEF2 (SPATA13) {active}
PMID: 17599059, 19934221

(5)
RAC1/GDP {inactive, form 1} + GTP => RAC1/GTP {active, form 1} [plasma membrane] + GDP
Catalysed by: RASGRF1 {active}
PMID: 16481401, 10220378

(6) Complex assembly
Inputs: RAC1/GTP {active, form 1}
Takes place in: plasma membrane

(7) Complex assembly
RAC1/GTP {active, form 1} [plasma membrane] + RHOGDI (ARHGDIA) => RAC1/GTP/RHOGDI {active} [cytoplasm]
Where:
  RAC1/GTP/RHOGDI {active} = complex of Rac1, RHOGDI (ARHGDIA), GTP
PMID: 8491184, 8419353

(8)
RAC1/GDP {inactive, form 1} + GTP => RAC1/GTP {active, form 1} [plasma membrane] + GDP
Catalysed by: Ephexin (NGEF) {active}
PMID: 11336673

(9)
RAC1/GDP {inactive, form 1} + GTP => RAC1/GTP {active, form 1} [plasma membrane] + GDP
Catalysed by: PREX1 {active}
PMID: 11955434

(10)
RAC1/GDP {inactive, form 1} + GTP => RAC1/GTP {active, form 1} [plasma membrane] + GDP
Catalysed by: TRIO {active}
PMID: 18212043, 11146652, 17332503, 15850775, 8643598

(11)
RAC1/GTP {active, form 1} [plasma membrane] => RAC1/GDP {inactive, form 1} + Phosphate
Catalysed by: RHOGAP (ARHGAP1) {active}
PMID: 8491184, 8288572

(12)
RAC1/GDP {inactive, form 1} + GTP => RAC1/GTP {active, form 1} [plasma membrane] + GDP
Catalysed by: Vav3 {active}
PMID: 15728722

(13)
RAC1/GTP {active, form 1} [plasma membrane] => RAC1/GDP {inactive, form 1} + Phosphate
Catalysed by: N-chimerin (CHN1) {active}
PMID: 8496137

(14)
RAC1/GTP {active, form 1} [plasma membrane] => RAC1/GDP {inactive, form 1} + Phosphate
Catalysed by: ARHGAP17 {active}
PMID: 11431473

(15)
RAC1/GTP {active, form 1} [plasma membrane] => RAC1/GDP {inactive, form 1} + Phosphate
Catalysed by: BCR {active}
PMID: 17116687, 1903516

(16) Complex assembly
RAC1/GDP {inactive, form 1} + RHOGDI (ARHGDIA) => RHOGDI/RAC1/GDP {inactive} [cytoplasm]
Where:
  RHOGDI/RAC1/GDP {inactive} = complex of Rac1, RHOGDI (ARHGDIA), GDP
PMID: 8491184, 8226937

(17)
RAC1/GDP {inactive, form 1} + GTP => RAC1/GTP {active, form 1} [plasma membrane] + GDP
Catalysed by: Tiam1 {active}
PMID: 11685227, 15242348, 12134164, 7753201, 11130063

(18)
RAC1/GTP {active, form 1} [plasma membrane] => RAC1/GDP {inactive, form 1} + Phosphate
Catalysed by: RALBP1 {active}
PMID: 7673236

(19)
RAC1/GTP {active, form 1} [plasma membrane] => RAC1/GDP {inactive, form 1} + Phosphate
Catalysed by: beta 2 chimerin (CHN2) {active}
PMID: 16628218, 17052214, 17254573

(20)
RAC1/GDP {inactive, form 1} + GTP => RAC1/GTP {active, form 1} [plasma membrane] + GDP
Catalysed by: Tiam2 {active}
PMID: 17320046, 10364228, 11707441

(21)
RAC1/GDP {inactive, form 1} + GTP => RAC1/GTP {active, form 1} [plasma membrane] + GDP
Catalysed by: VAV1 {active}
PMID: 11287617

(22)
RAC1/GDP {inactive, form 1} + GTP => RAC1/GTP {active, form 1} [plasma membrane] + GDP
Catalysed by: alphaPIX (dimer) {active}
Where:
  alphaPIX (dimer) {active} = complex of 2 alphaPIX (ARHGEF6)
PMID: 15306850, 15005707, 15649357

(23)
RAC1/GTP {active, form 1} [plasma membrane] => RAC1/GDP {inactive, form 1} + Phosphate
Catalysed by: ABR {active}
PMID: 17116687

(24)
RAC1/GDP {inactive, form 1} + GTP => RAC1/GTP {active, form 1} [plasma membrane] + GDP
Catalysed by: ELMO1 | DOCK2 {active}
PMID: 12829596, 16943182

(25)
RAC1/GDP {inactive, form 1} + GTP => RAC1/GTP {active, form 1} [plasma membrane] + GDP
Catalysed by: GEFT (ARHGEF25) {active}
PMID: 10559863, 12547822

(26)
RAC1/GTP {active, form 1} [plasma membrane] => RAC1/GDP {inactive, form 1} + Phosphate
Catalysed by: ARHGAP9 {active}
PMID: 11396949

(27)
RAC1/GDP {inactive, form 1} + GTP => RAC1/GTP {active, form 1} [plasma membrane] + GDP
Catalysed by: Eps8/ABI1/SOS1 {form 2}
Where:
  Eps8/ABI1/SOS1 {form 2} = complex of ABI1 {active}, Eps8, SOS1 {active, O4'-phospho-L-tyrosine}
PMID: 15039778, 12515821, 16520382, 11099046, 10499589

(28)
RAC1/GDP {inactive, form 1} + GTP => RAC1/GTP {active, form 1} [plasma membrane] + GDP
Catalysed by: betaPIX (ARHGEF7) {active}
PMID: 16492808, 18325335, 19861492

(29)
RAC1/GDP {inactive, form 1} + GTP => RAC1/GTP {active, form 1} [plasma membrane] + GDP
Catalysed by: PREX2 {active}
PMID: 15897194

(30)
RAC1/GDP {inactive, form 1} + GTP => RAC1/GTP {active, form 1} [plasma membrane] + GDP
Catalysed by: DOCK6 {active}
PMID: 17196961

(31)
RAC1/GDP {inactive, form 1} + GTP => RAC1/GTP {active, form 1} [plasma membrane] + GDP
Catalysed by: KALRN {active}
PMID: 17640372

(32)
RAC1/GDP {inactive, form 1} + GTP => RAC1/GTP {active, form 1} [plasma membrane] + GDP
Catalysed by: RASGRF2 {active}
PMID: 9707409, 15128856

(33)
RAC1/GTP {active, form 1} [plasma membrane] => RAC1/GDP {inactive, form 1} + Phosphate
Catalysed by: MgcRacGAP (RACGAP1) {active}
PMID: 9497316

(34)
RAC1/GDP {inactive, form 1} + GTP => RAC1/GTP {active, form 1} [plasma membrane] + GDP
Catalysed by: DOCK1/ELMO1 {active}
Where:
  DOCK1/ELMO1 {active} = complex of DOCK1, ELMO1
PMID: 12134158

(35)
RAC1/GDP {inactive, form 1} + GTP => RAC1/GTP {active, form 1} [plasma membrane] + GDP
Catalysed by: DOCK1 {active}
PMID: 12432077

(36)
RAC1/GDP {inactive, form 1} + GTP => RAC1/GTP {active, form 1} [plasma membrane] + GDP
Catalysed by: DEF6 {active}
PMID: 12923183, 17403664

(37)
RAC1/GTP {active, form 1} [plasma membrane] => RAC1/GDP {inactive, form 1} + Phosphate
Catalysed by: GRIT1 (ARHGAP32) {active}
PMID: 12446789

(38)
RAC1/GDP {inactive, form 1} + GTP => RAC1/GTP {active, form 1} [plasma membrane] + GDP
Catalysed by: VAV2 {active}
PMID: 10744696, 15728722, 15485841, 10982832

Genes (39): ABI1, ABR, ARHGAP1, ARHGAP17, ARHGAP32, ARHGAP9, ARHGDIA, ARHGEF2, ARHGEF25, ARHGEF6, ARHGEF7, BCR, CHN1, CHN2, DEF6, DOCK1, DOCK2, DOCK6, ELMO1, EPS8, KALRN, MCF2, NGEF, PREX1, PREX2, RAC1, RACGAP1, RALBP1, RAP1GDS1, RASGRF1, RASGRF2, SOS1, SPATA13, TIAM1, TIAM2, TRIO, VAV1, VAV2, VAV3